Pathway figure: Cross-coupling reactions of benzylic C–H bonds and alcohols via a radical relay pathway
Paper: Copper-catalysed benzylic C–H coupling with alcohols via radical relay enabled by redox buffering. Huayou Hu, et al. Nat Catal. ;3(4):358-367. PMC7197765, F1
Text mining of the figure suggests these Homo sapiens genes: CAT, AR, ARX

Caption: a, Conceptual similarity between traditional cross-coupling reactions of aryl halides and the targeted benzylic C–H functionalization reactions. b, Important examples of existing drug molecules containing benzylic ether moieties. c, Proposed radical relay mechanism for benzylic C–H etherification enabling the coupling of two diverse pools of substrates.
